Npr2 mouse PMID:26522847
Organism: Mus musculus
Type: Gene Ontology causal activity model
Gene products: Npr2

Activities:
1. activity of Npr2 [PMID 26522847]
   part of: activation of meiosis involved in egg activation [PMID 26522847]
2. activity of Npr2 [PMID 26522847]
   part of: response to luteinizing hormone [PMID 26522847]
3. activity of Npr2 [PMID 26522847]
   part of: cellular response to cGMP [PMID 26522847]
4. activity of Npr2 [PMID 26522847]
   part of: epidermal growth factor receptor signaling pathway [PMID 26522847]
5. activity of Npr2 [PMID 26522847]
   occurs in: granulosa cell [PMID 26522847]
6. guanylate cyclase activity, enabled by Npr2 [PMID 26522847]